Organism: Homo sapiens

Complexes listed under this subunit:
- HT_SC_Cluster87: [this subunit], COPS5 [Compleat]

Subunit: PSMD12